Organism: Wigglesworthia glossinidia brevipalpis

Sub-pathway: S-adenosyl-L-methionine from L-methionine
Step 1 of 1: S-adenosylmethionine synthase, gene metK (WIGBR3160), UniProt Q8D2N8, EC 2.5.1.6
  L-methionine + ATP + H2O = S-adenosyl-L-methionine + phosphate + diphosphate [RHEA:21080]
  Cofactors: Mg(2+), K(+)
  Location: Cytoplasm
  Evidence for the pathway: by sequence model

Pathway: S-adenosyl-L-methionine biosynthesis (amino-acid biosynthesis) in Wigglesworthia glossinidia brevipalpis.
